Arginine ADP-riboxanation of CASP3 by by C.violaceum CopC that blocks CASP3 activity, subsequent apoptosis and pyroptosis (Human)
Organism: Homo sapiens, Chromobacterium violaceum ATCC 12472
Type: Gene Ontology causal activity model

Activities in causal order:
1. calmodulin binding, enabled by copC [PMID 35338844, PMID 35446120]
   input: CALM1 [PMID 35338844, PMID 35446120]
   occurs in: host cell cytoplasm [GO_REF:0000024]
   part of: symbiont-mediated perturbation of host programmed cell death [PMID 35338844]
   directly positively regulates (+) step 2 (copC ADP-riboxanase-[protein] activity) [PMID 35338844, PMID 35446120]
2. ADP-riboxanase-[protein] activity, enabled by copC [PMID 35338844, PMID 35446120]
   input: CASP3 [PMID 35338844, PMID 35446120]
   occurs in: host cell cytoplasm [GO_REF:0000024]
   part of: symbiont-mediated perturbation of host programmed cell death [PMID 35338844, PMID 35446120]
   directly negatively regulates (-) step 5 (CASP3 cysteine-type endopeptidase activity) [PMID 35338844, PMID 35446120]; step 3 (CASP3 cysteine-type endopeptidase activity) [PMID 35338844, PMID 35446120]
3. cysteine-type endopeptidase activity, enabled by CASP3 [PMID 28459430]
   input: GSDME [PMID 28459430]
   part of: protein maturation (part of positive regulation of pyroptotic inflammatory response) [PMID 28459430]
   directly positively regulates (+) step 4 (GSDME wide pore channel activity) [PMID 28459430]
4. wide pore channel activity, enabled by GSDME [PMID 28459430]
   occurs in: membrane [PMID 28459430]
   part of: pyroptotic inflammatory response [PMID 28459430]
5. cysteine-type endopeptidase activity, enabled by CASP3 [PMID 16374543]
   occurs in: cytosol [PMID 17167422]
   part of: execution phase of apoptosis [PMID 16374543]

Gene products: CALM1, CASP3, GSDME, copC